L-isoleucine biosynthesis in Actinobacillus pleuropneumoniae serotype 7 (strain AP76)

Class: Amino-acid biosynthesis

Sub-pathway: L-isoleucine from 2-oxobutanoate
Step 3 of 4: Dihydroxy-acid dehydratase, gene ilvD (APP7_0096), UniProt B3GZT6, EC 4.2.1.9
  (2R)-2,3-dihydroxy-3-methylbutanoate => 3-methyl-2-oxobutanoate + H2O [RHEA:24809]
  (2R,3R)-2,3-dihydroxy-3-methylpentanoate => (S)-3-methyl-2-oxopentanoate + H2O [RHEA:27694]
  Cofactors: [2Fe-2S] cluster, Mg(2+)
  Function: Functions in the biosynthesis of branched-chain amino acids. Catalyzes the dehydration of (2R,3R)-2,3-dihydroxy-3-methylpentanoate (2,3-dihydroxy-3-methylvalerate) into 2-oxo-3-methylpentanoate (2-oxo-3-methylvalerate) and of (2R)-2,3-dihydroxy-3-methylbutanoate (2,3-dihydroxyisovalerate) into 2-oxo-3-methylbutanoate (2-oxoisovalerate), the penultimate precursor to L-isoleucine and L-valine, respectively.
  Evidence for the pathway: by sequence model
